Compound: Dichlormid
KEGG compound C18782

Properties
  Formula: C8H11Cl2NO
  Exact mass: 207.0218
  Mol weight: 208.08

Classification
  Pesticides > Pesticides > Herbicides > Others

Cross-references
  CAS: 37764-25-3
  PubChem: 124489456
